Pathway figure: Interactions between immune cells and tumor endothelial cells in the tumor microenvironment
Paper: The influence of endothelial metabolic reprogramming on the tumor microenvironment. Kelby Kane, et al. Oncogene. 2024 Nov 20;44(2). PMC11706781, F3
Possible Homo sapiens genes, matched automatically to the figure's text: VEGFA, PFKFB3, CPT1A, ASNS, TEC, FASN, TAM

Caption: The TME composition varies between cancer type and organ site. A The release of VEGFA from tumors and other cell types in the TME such as Treg cells and TAMs contributes to excessive angiogenesis and the formation of immature blood vessels that are unable to effectively deliver oxygen and nutrients and remove waste within the TME. This further exacerbates the harsh conditions as metabolites such as glucose and glutamine are scarce, which are critical for the function of cells involved in anti-tumor immunity such as CD8+ T cells. Altered glucose and changes in nutrient sensing signaling pathways such as mTORC1 also affect the localization of cells within the TME, and the formation of hypoxic niches sequester TAMs and CD8+ T cells. Besides poor infiltration, TECs also contribute to immunosuppression by expression of ligands PD-L1 and FasL, which contribute to T cell dysfunction. Intrinsic TEC metabolism also contributes to angiogenesis and poor barrier integrity, promoting tumor cell intravasation and metastasis. Lastly, uptake of LCFAs by CD8+ T cells have immunosuppressive effects, and it was recently shown that VEGFB-mediated delivery of LCFAs across ECs has tumor-promoting effects in the lungs. B Targeting angiogenesis with traditional VEGF/VEGFR2 inhibitors in combination with immunotherapy has synergistic effects as tumor vessel normalization facilitates T cell infiltration and tumor killing abilities, which in turn reduces the feedback loop of excessive angiogenesis from tumor cell-derived pro-angiogenic factors. Additionally, targeting EC metabolism in pathological angiogenesis could also be a potential treatment approach for targeting tumor vessel normalization and improved immunotherapy efficacy and decreased metastasis
